androst-5-ene-3beta,17beta-diol
Type: small molecule
Organism: Homo sapiens
Identifier: CHEBI:2710

Curated causal relations that act on it:
HSD17B11 (Estradiol 17-beta-dehydrogenase 11) up-regulates the quantity of androst-5-ene-3beta,17beta-diol (small molecule) by chemical modification.
  Evidence (PMID 30943210; Homo sapiens, testis): Testicular 17betaHSD3 converts DHEA to androstenediol and androstenedione to testosterone

dehydroepiandrosterone (chemical) up-regulates the quantity of androst-5-ene-3beta,17beta-diol (small molecule) as its precursor.
  Evidence (PMID 30943210; Homo sapiens, testis): Testicular 17betaHSD3 converts DHEA to androstenediol and androstenedione to testosterone